prmt8b (ZFIN:ZDB-GENE-030131-7791)
GO-CAM causal activity model. Organism: Danio rerio.

Annotated activities:
- prmt8b has S-adenosylmethionine-dependent methyltransferase activity [PMID 15475159]
- prmt8b has arginine N-methyltransferase activity [PMID 23554853]
- prmt8b acts causally upstream of or within chordate embryonic development [PMID 23554853]
- prmt8b acts causally upstream of or within dendrite morphogenesis [PMID 26665171]
- prmt8b acts causally upstream of or within midbrain-hindbrain boundary development [PMID 26665171]
- prmt8b acts causally upstream of or within neuron development [PMID 23554853]